Curated chemical-gene interactions, Comparative Toxicogenomics Database
Organism: Homo sapiens

Effects on cell and tissue processes:
- the compound results in decreased viral genome replication, in Hepatocytes, Cell Line (PMID 28216367)
- the compound results in decreased viral life cycle, in Hepatocytes, Cell Line (PMID 28216367)
- the compound results in decreased viral life cycle, in Fetus, Lung, Fibroblasts, Cell Line (PMID 28216367)
- the compound affects viral protein processing (PMID 28216367)

Compound: Peptidomimetics (MeSH D057786)
